ABCA10
Organism: Homo sapiens
Identifier: Q8WWZ4
Protein name: ATP-binding cassette sub-family A member 10

Regulation collected from pathway and interaction resources:
AR (Androgen receptor) regulates transcription of ABCA10 [HTRIdb; PMID 20610535]

Intercellular roles and location: intracellular, receptor, transmembrane, transporter